# The Combinatorially-designed, Pore-forming, β-sheet Peptide (CPβ-Peptide) Family (TC 1.D.17)

Transporter Classification Database family. Class 1: Channels/Pores; subclass 1.D: Non-Ribosomally Synthesized Channels.

Exogenous polypeptides that self-assemble on biological membranes into pores are abundant and structurally diverse, functioning as transporters, toxins, ion channels, and antibiotics. A rational combinatorial peptide library was designed, based on the structural principles of known membrane-spanning beta-sheets. When the library was screened under stringent conditions for sequences with pore-forming activity, a single active motif was found, which is characterized by aromatic residues at the lipid-exposed interfacial positions and basic residues in the pore-lining portion of the sequence. Peptides with this motif assembled on bilayer membranes into beta-sheets and formed transient peptide/lipid pores of approximately 1-nm diameter. The mechanism of action is very similar to that of natural, pore-forming peptides (Rausch et al., 2005; 2007). Sequences of the most potent pore-forming peptides selected form the combinatorial library are presented below. Residues in bold/underline are positions that were varied in the library. Pore-forming β-strand: FSSSTL: RRGFSLSLALAKDGWALMLSLTLGRR FSGRGY{dagger}: RRGFSLGLALAKDGWALMLRLGYGRR FSKGGY: RRGFSLKLALAKDGWALMLGLGYGRR YGTKTF: RRGYGLTLALAKDGWALMLKLTFGRR YGKRGY: RRGYGLKLALAKDGWALMLRLGYGRR FSSRGY{dagger}: RRGFSLSLALAKDGWALMLRLGYGRR YSRRTF: RRGYSLRLALAKDGWALMLRLTFGRR FSRKTY: RRGFSLRLALAKDGWALMLKLTYGRR LSRRGF: RRGLSLRLALAKDGWALMLRLGFGRR YGKRGF{dagger}: RRGYGLKLALAKDGWALMLRLGFGRR FSKRGF: RRGFSLKLALAKDGWALMLRLGFGRR FGRRTF: RRGFGLRLALAKDGWALMLRLTFGRR {dagger} These sequences were synthesized and purified for detailed characterization of pore-forming activity.